TEC (tec protein tyrosine kinase)
Homo sapiens, PhosphoSitePlus regulatory sites

Protein type: EC 2.7.10.2; KINASE; Kinase, protein; Protein kinase, TK; Protein kinase, tyrosine (non-receptor)
UniProt: P42680

Modified sites with a known effect (1):
- Y519 phosphorylation: RYVLDDQyTSSSGAK | domain PK_Tyr_Ser-Thr | function: enzymatic activity, induced | note: autophosphorylation site 519F mutant is unable to phosphorylate BDP1 | PMID 14679216
